Caption: The role of the gasotransmitters hydrogen sulfide (H2S) and carbon monoxide (CO) in the endothelial cells (EC) and the vascular smooth muscle (VSM) cells. H2S is formed from L-cysteine. The formation is catalyzed mainly by the cytosolic cystathionine γ-lyase (CSE), while minor pathways involve cystathionine-β-synthase (CBS) and cysteine aminotransferase/3-mercaptopyruvate sulfurtransferase (3-MST).Various stimuli increase H2S production, such as the calcium-calmodulin complex (Ca2+-CaM), hypoxia, nitric oxide (NO), reactive oxygen species (ROS), and shear stress. After being produced, H2S participates in signal transduction, mainly through persulfidation of the cysteine residues (-SSH) in physiologically important biomolecules. In EC, H2S activates the small-conductance and intermediate-conductance calcium-activated K+ channels (SKCa and IKCa, respectively), which decreases membrane potential. In addition, H2S diffuses into the adjacent VSM cells where the substance (1) activates the potassium channels (large conductance calcium-activated K+ (BKCa), voltage-gated K+ (KV7.4), and ATP-dependent K+ (KATP) channels) thus contributing to the membrane potential decrease (becomes more negative); (2) inhibits the inositol trisphosphate receptors (IP3R) on the sarcoplasmic reticulum (SR) leading to a decrease in the cytosolic calcium concentration [Ca2+]c; (3) decreases intracellular pH via the Cl−/HCO3− exchanger; (4) increases the cGMP levels, probably through phosphodiesterase (PDE) inhibition; and (5) reacts with NO to give nitrosothiol, which decreases NO bioavailability. The overall net effect of all these pathways is VSM relaxation. In EC, CO inhibits endothelial nitric oxide synthase (eNOS).Other abbreviations: Ca2+-CaM, complex calcium-calmodulin; Cav1, caveolin-1; cGMP, cyclic guanosine monophosphate; DAG, diacylglycerol; EEGJ, gap junctions between adjacent endothelial cells; GqPCR, G protein-coupled receptor of Gq type; GTP, guanosine triphosphate; IP3, inositol trisphosphate; MEGJ, myoendothelial gap junctions; PI3K, phosphatidylinositol-3-kinase; PIP2, phosphatidylinositol bisphosphate; PKB, protein kinase B; PLC, phospholipase C; ROS, reactive oxygen species; RyR, ryanodine receptors; SERCA, sarco/endoplasmic reticulum calcium ATPase; SOD, superoxide dismutase; TRPC, transient receptor potential cation channel
Paper: The machinery of healthy vasodilatation: an overview. Jana Pourová, et al. Pflugers Arch. 2025 Jun 6;477(9). PMC12420752, F5
Pathway figure: The gasotransmitters hydrogen sulfide (H2S) and carbon monoxide (CO) in the endothelial cells (EC) and the vascular smooth muscle (VSM) cells
